Ortholog: microRNA 126
KEGG ortholog K16978
Symbol: MIR126

Pathways:
MicroRNAs in cancer (map05206)

Functional classification:
KEGG Orthology (KO) > Brite Hierarchies > RNA family > Non-coding RNAs
Non-coding RNAs > Small non-coding RNA > Micro RNA

Genes in model organisms:
Homo sapiens (human): MIR126
Mus musculus (house mouse): Mir126b, Mir126a
Rattus norvegicus (rat): Mir126b
Danio rerio (zebrafish): mir126a, mir126b

References:
Meister J and Schmidt MH. miR-126 and miR-126*: new players in cancer. ScientificWorldJournal 10:2090-100 (2010) doi:10.1100/tsw.2010.198
